Caption: Data summary. (a) When adipocytes are stimulated with LPS, GPR120 mRNA levels are decreased, while MCP-1 mRNA and protein levels are upregulated via TLR-4 signaling pathway and NFκB activation. (b) When adipocytes are treated with LPS in the presence of FK, the LPS-induced effects on both MCP-1 and GPR120 are inhibited via PKA and CREB activation necessitating CBP binding. AC: adenylyl cyclase; ATP: adenosine triphosphate; cAMP: cyclic adenosine monophosphate; CBP: CREB-binding protein; CREB: cAMP response element-binding protein; FFA: free fatty acids; FK: Forskolin; G-3-P: glycerol-3-phosphate; GK: glycerol kinase; GPR120: G-protein coupled receptor 120; H: catecholamines or hormones; HSL: hormone sensitive lipase; IκBα: inhibitor of kappa B; LPS: lipopolysaccharide; MCP-1: monocyte chemotactic protein-1; NFκB: nuclear factor-κB; p: phosphorylated; PKA: protein kinase A; TAG: triacylglycerol; TLR-4: Toll-like receptor 4.
Paper: Forskolin Inhibits Lipopolysaccharide-Induced Modulation of MCP-1 and GPR120 in 3T3-L1 Adipocytes through an Inhibition of NFκB. Jeanne Durendale Chiadak, et al. Mediators Inflamm. 2016;2016:1431789. PMC5110889, F8
Pathway figure: Data summary
